Organisms with evidence: Escherichia coli
Source: MetaCyc

Steps:
1. mercuriphenyl acetate + H+ => Hg2+ + benzene + acetate (EC 4.99.1.2)
   enzyme: organomercury lyase [Escherichia coli], encoded by merB (P77072); located in cytosol
2. Hg2+ + NADPH => Hg0 + NADP+ + H+ (EC 1.16.1.1)
   enzyme: mercury(II) reductase, gene not recorded (protein mercuric ion reductase subunit); cofactors: FAD
   enzyme: mercury(II) reductase [Escherichia coli], encoded by merA

Genes (2): merB, merA

The pathway described above is: phenylmercury acetate degradation

Identifier: P641-PWY
Pathway class: Mercury Detoxification
Linked pathways: acetate -> superpathway of acetate utilization and formation
Expected taxonomic range: Bacteria
Key reactions: mercury(II) reductase
